Pathway figure: 3,3′,4,5′-Tetramethoxy-trans-stilbene Improves Insulin Resistance by Activating the IRS/PI3K/Akt Pathway and Inhibiting Oxidative Stress
Paper: 3,3′,4,5′-Tetramethoxy-trans-stilbene Improves Insulin Resistance by Activating the IRS/PI3K/Akt Pathway and Inhibiting Oxidative Stress. Yi Tan, et al. Curr Issues Mol Biol. 2022 May;44(5):2175-2185. PMC9164067, F5
Possible Homo sapiens genes, matched automatically to the figure's text: IRS2, PIK3CA, PIK3CB, PIK3CD, PIK3CG, PIK3R3, PIK3R4, PIK3R5, PIK3R6, PIK3R1, PIK3R2, AKT1, AKT2, AKT3

Caption: Signaling pathway conclusions. 3,3′,4,5′-TMS ameliorated insulin resistance by suppressing reactive oxygen species (ROS) production and activating insulin receptor substrate (IRS)/phosphatidylinositol 3-kinase (PI3K)/protein kinase B (Akt) pathway in IR-HepG2 cells.
